ETV5 (ets variant 5)
Signalling relations curated in SPIKE. Organism: Homo sapiens.

Member of: ETS TFs (family)
Interacts with: AR [PMID 8798622]